# Vibratory urticaria
KEGG disease H01799
Also called: Vibratory angioedema
Category: Immune system disease; Skin disease

Vibratory urticaria is a rare type of physical skin reactivity characterized by the occurrence of local erythematous, edematous, cutaneous and subcutaneous lesions that result from stimuli of a vibratory nature. A local stimulus of sufficient intensity will also result in generalized or facial erythema accompanied by a transient headache. The histamine release that is associated with urticarias has implicated aberrant degranulation of mast cells in their pathogenesis. A missense variant in ADGRE2 gene has been found in families with vibratory urticaria, implicating the encoded adhesion G-protein-coupled receptor (GPCR) as a mechanosensor in mast cells.

Genes:
  ADGRE2 (adhesion G protein-coupled receptor E2)

Classification:
  Human diseases in ICD-11 classification > 14 Diseases of the skin > Inflammatory dermatoses > Urticaria, angioedema and other urticarial disorders > EB01  Inducible urticaria and angioedema

Cross-references:
  ICD-11: EB01.Y
  MeSH: D000094482
  OMIM: 125630

References:
  Patterson R et al. Vibratory angioedema: a hereditary type of physical hypersensitivity. J Allergy Clin Immunol 50:174-82 (1972) PMID:5050327
  Boyden SE et al. Vibratory Urticaria Associated with a Missense Variant in ADGRE2. N Engl J Med 374:656-63 (2016) doi:10.1056/NEJMoa1500611
